Pathway figure: Perspective of Small-Molecule AdipoR Agonist for Type 2 Diabetes and Short Life in Obesity
Paper: Perspective of Small-Molecule AdipoR Agonist for Type 2 Diabetes and Short Life in Obesity. Miki Okada-Iwabu, et al. Diabetes Metab J. 2015 Oct;39(5):363-372. PMC4641965, Fig. 1
Candidate Homo sapiens genes, from OCR of the figure and alias matching: ADIPOR1, ADIPOR2, PPARA, UCP2

Caption: . In liver, adiponectin receptor 1 (AdipoR1) activates AMP-activated protein kinase (AMPK) pathway, whereas AdipoR2 activates peroxisome proliferator-activated receptor α (PPARα) pathway, both ameliorating insulin resistance and steatosis []. AdipoRon, adiponectin receptor agonist; LKB1, liver kinase B1; PEPCK, phosphoenolpyruvate carboxykinase; SREBP1c, sterol regulatory element-binding protein 1c; TNFα, tumor necrosis factor α; MCP1, monocyte chemoattractant protein 1; ACO, acyl CoA oxidase; UCP2, uncoupling protein 2.
